Thiamine diphosphate biosynthesis in Exiguobacterium sp. (strain ATCC BAA-1283 / AT1b)

Class: Cofactor biosynthesis

Sub-pathway: 4-methyl-5-(2-phosphoethyl)-thiazole from 5-(2-hydroxyethyl)-4-methylthiazole
Step 1 of 1: Hydroxyethylthiazole kinase, gene thiM (EAT1b_1529), UniProt C4KZE2, EC 2.7.1.50
  5-(2-hydroxyethyl)-4-methylthiazole + ATP = 4-methyl-5-(2-phosphooxyethyl)-thiazole + ADP + H(+) [RHEA:24212]
  Cofactors: Mg(2+)
  Function: Catalyzes the phosphorylation of the hydroxyl group of 4-methyl-5-beta-hydroxyethylthiazole (THZ).
  Evidence for the pathway: by sequence model
